Npr2 mouse PMID:16430226
Organism: Mus musculus
Type: Gene Ontology causal activity model
Gene products: Npr1, Npr2

Activities:
1. activity of Npr1 [direct assay: PMID 16430226]
   occurs in: lung [PMID 16430226]

2. activity of Npr1 [direct assay: PMID 16430226]
   occurs in: liver [PMID 16430226]

3. activity of Npr2 [direct assay: PMID 16430226]
   occurs in: liver [PMID 16430226]

4. activity of Npr2 [direct assay: PMID 16430226]
   occurs in: lung [PMID 16430226]

5. activity of Npr1 [direct assay: PMID 16430226]
   occurs in: heart [PMID 16430226]

6. activity of Npr2 [direct assay: PMID 16430226]
   occurs in: heart [PMID 16430226]

7. activity of Npr1 [direct assay: PMID 16430226]
   occurs in: right kidney [PMID 16430226]

8. activity of Npr2 [direct assay: PMID 16430226]
   occurs in: right kidney [PMID 16430226]

9. activity of Npr1 [direct assay: PMID 16430226]
   occurs in: left kidney [PMID 16430226]

10. activity of Npr2 [direct assay: PMID 16430226]
   occurs in: left kidney [PMID 16430226]

11. guanylate cyclase activity, enabled by Npr1 [direct assay: PMID 16430226]